SynGO synapse annotation of Rps14
Organism: Mus musculus
Type: Gene Ontology causal activity model
Rationale: 18/5/2018 Pim rule: NAS_CPLX_1 rationale: Ribosomes are present in the axonal compartment (Fig.1, RL22 used as marker protein using the RiboTag mouse line; electron and fluorescence microscopy) and protein translation is shown to occur in this compartment (PMID:27321671). RS14 is a generally accepted constituent of the ribosome. No functions of RS14 are known independent from the ribosomal complex. Inference to term "translation (GO:0006412)" occurs_in "presynapse (GO:0098793)" is trivial. C_ref CC: SynGO ID #1681 ("presynaptic ribosome") P_inf CC: SynGO ID #3207 P_inf CC additional: - Biesemann et al.(2014), PMID:24413018, TableS1, prep:synapse - Bayes et al.(2012), PMID:23071613, TableS1, prep:psd - Takamori et al.(2006), PMID:17110340, TableS1, prep:sv - Distler et al.(2014), PMID:25211037, Table S1, prep:synapse - Fernandez et al.(2009), PMID:19455133, TableS1, prep:psd Complex membership: RS14 protein is a fixed member of the 40S ribosomal subunit complex. - Shown in crystal structure (PMID:28138070, see Fig.1, name: us11) - GO annotations to "structural constituent of ribosome (GO:0003735)" (ISO and IEA). Experimental description: "In-depth protein profiling of the postsynaptic density from mouse hippocampus using data-independent acquisition proteomics."
Gene products: Rps14

Annotated activities:
1. activity of Rps14 [author statement without traceable support: PMID 25211037]
   part of: translation at presynapse [PMID 25211037]